hsa-miR-3674
Homo sapiens, miRTarBase

Content: experimentally tested microRNA to target interactions; genes are those of the organism named

Weak evidence from HITS-CLIP, PMID 19536157 (3):
- KLHL24 (kelch like family member 24)
- ZNF264 (zinc finger protein 264)
- ZNF724 (zinc finger protein 724)

Weak evidence from HITS-CLIP, PMID 21572407 (2):
- LAYN (layilin)
- NCBP2 (nuclear cap binding protein subunit 2)

Weak evidence from HITS-CLIP, PMID 23313552 (7):
RNF115 ZNF208 TRPV2 HNRNPA1L2 HNRNPA1 SPPL2A SFT2D3

Weak evidence from HITS-CLIP, PMID 23824327 (15):
BTBD3 COX19 DIAPH1 EFCAB14 IP6K1 MNT MTX3 NTPCR PDHB PLCG2 RBMS3 SLC16A10 STXBP2 TRUB2 YIPF4

Weak evidence from HITS-CLIP, PMID 24906430 (1):
FAM241A

Weak evidence from HITS-CLIP, PMID 27418678 (6):
APOBEC3C, FEM1A, MAP2K2, MLXIP, SP110, TMEM245

Weak evidence from HITS-CLIP, PMID 28735896 (1):
- SLC2A6 (solute carrier family 2 member 6)

Weak evidence from PAR-CLIP, PMID 20371350 (12):
- PARK7 (Parkinsonism associated deglycase)
- ALKBH5 (alkB homolog 5, RNA demethylase)
- POTEG (POTE ankyrin domain family member G)
- EIF4A1 (eukaryotic translation initiation factor 4A1)
- ZNF107 (zinc finger protein 107)
- NOLC1 (nucleolar and coiled-body phosphoprotein 1)
- RAB3IP (RAB3A interacting protein)
- SINHCAF (SIN3-HDAC complex associated factor)
- ZNF99 (zinc finger protein 99)
- KLHL15 (kelch like family member 15)
- ZCCHC14 (zinc finger CCHC-type containing 14)
- POTEM (POTE ankyrin domain family member M)

Weak evidence from PAR-CLIP, PMID 21572407 (15):
BAG4, C2orf69, C8orf33, HOXD11, KIAA1549, NUBP1, NUCLEOLIN, PLAG1, PUM2, RNF157, RNF20, SLC30A5, SNRPA1, TVP23C, ZFP36L2

Weak evidence from PAR-CLIP, PMID 22012620 (18):
ANGPTL3, PARP15, C4orf36, SPC25, DCAF16, TOGARAM2, TOR1AIP1, DNAJB4, QSER1, GPR137C, SEC14L5, FCHO2, ZNF117, SLAIN2, ILDR1, RBM28, CD1D, SULT1B1

Weak evidence from PAR-CLIP, PMID 22100165 (2):
GMNC, MTMR9

Weak evidence from PAR-CLIP, PMID 23446348 (9):
- BUB3 (BUB3 mitotic checkpoint protein)
- KRTAP5-6 (keratin associated protein 5-6)
- OARD1 (O-acyl-ADP-ribose deacylase 1)
- OTUD6A (OTU deubiquitinase 6A)
- RPL18 (ribosomal protein L18)
- SPCS1 (signal peptidase complex subunit 1)
- ZNF138 (zinc finger protein 138)
- ZNF512B (zinc finger protein 512B)
- ZNF732 (zinc finger protein 732)

Weak evidence from PAR-CLIP, PMID 23592263 (9):
BMAL1 CD4 HSP90AA1 KNL1 NSD2 POGK RBM14 SCAMP1 TASOR2

Weak evidence from PAR-CLIP, PMID 24398324 (6):
CCNT2, HSPA1B, IFITM3, NBPF11, NFATC2IP, TBK1

Weak evidence from PAR-CLIP, PMID 27292025 (2):
C3orf52, ATP6V0E1
